Gpr15 (MGI:MGI:1918473)
Organism: Mus musculus
Type: Gene Ontology causal activity model

Annotated activities:
- Gpr15 has G protein-coupled receptor activity [PMID 23661644]
- Gpr15 acts causally upstream of or within T cell migration (occurs in alimentary system lamina propria) [PMID 23661644]
- Gpr15 acts causally upstream of or within T cell migration (occurs in large intestine) [PMID 23661644]
Other statements:
- Gpr15 (located in cytoplasm) [GO_REF:0000008]